ModelSEED biochemistry: compounds

CPD-19517 (cpd36657): formula C39H63N3O29R, charge -1; SMILES *O[C@@H]1O[C@H](CO)[C@@H](O[C@@H]2O[C@H](CO)[C@H](O)[C@H](O[C@@H]3O[C@H](CO)[C@@H](O[C@@H]4O[C@H](CO)[C@H](O)[C@H](O[C@@]5(C(=O)[O-])C[C@H](O)[C@@H](NC(C)=O)[C@H]([C@H](O)[C@H](O)CO)O5)[C@H]4O)[C@H](O)[C@H]3NC(C)=O)[C@H]2O)[C@H](O)[C@H]1NC(C)=O; synonyms NeuNAca2->3Galbetal->4GlcNAcbeta1->3Galbetal->4GlcNAc-R; alphaNeuNAc-(2->3)-betaGal-(1->4)-betaGlcNAc-(1->3)-betaGal-(1->4)-betaGlcNAc-R; MetaCyc CPD-19517; reaction: GDP-beta-L-fucose + CPD-19517 <=> GDP + H+ + VIM-2 (rxn41982)
N-Ac-L-methionyl-L-leucyl-Protein (cpd36660): formula C13H23N2O3RS, charge 0; SMILES *C(=O)[C@H](CC(C)C)NC(=O)[C@H](CCSC)NC(C)=O; synonyms Ac-Met-Leu residue; N-terminal N(alpha)-acetyl-L-methionyl-L-leucine residue; a [protein]-N-terminal-Nalpha-acetyl-L-methionyl-L-leucine; an N-terminal Nalpha-acetyl-L-methionyl-L-leucyl-[protein]; MetaCyc N-Ac-L-methionyl-L-leucyl-Protein; ChEBI 133378
CPD-19485 (cpd36661): formula C4H5O3RS, charge -1; SMILES CS*CC(=O)C(=O)[O-]; synonyms an omega-(methylthio)-2-oxoalkanoate; MetaCyc CPD-19485; reaction: H2O + Acetyl-CoA + CPD-19485 <=> CoA + H+ + CPD-19482 (rxn41285)
S-salicyl-PmsE (cpd36662): formula C21H30N3O10PR2S, charge 0; SMILES *[NH2+][C@@H](COP(=O)([O-])OCC(C)(C)[C@@H](O)C(=O)NCCC(=O)NCCSC(=O)c1ccccc1O)C(*)=O; synonyms a salicyl-[PmsE non-ribosomal peptide synthase]; MetaCyc S-salicyl-PmsE; reaction: Threonyl-PmsG + S-salicyl-PmsE <=> H+ + ACP + Salicyl-threonyl-PmsG (rxn43667)
Man-13-Man-13-Man-12-Man-12-Man-Proteins (cpd36669): formula C33H55NO27R3, charge 1; SMILES *[NH2+][C@H](C(*)=O)C(*)O[C@H]1O[C@H](CO)[C@@H](O)[C@H](O)[C@@H]1O[C@H]1O[C@H](CO)[C@@H](O)[C@H](O)[C@@H]1O[C@H]1O[C@H](CO)[C@@H](O)[C@H](O[C@H]2O[C@H](CO)[C@@H](O)[C@H](O[C@H]3O[C@H](CO)[C@@H](O)[C@H](O)[C@@H]3O)[C@@H]2O)[C@@H]1O; synonyms an alpha-D-Man-(1->3)-alpha-D-Man-(1->3)-alpha-D-Man-(1->2)-alpha-D-Man-(1->2)-alpha-D-Man-3-O-(Ser/Thr)-[protein]; MetaCyc Man-13-Man-13-Man-12-Man-12-Man-Proteins; reaction: GDP-mannose + Man-13-Man-13-Man-12-Man-12-Man-Proteins <=> H+ + GMP + an alpha-D-Man-(1->3)-alpha-D-Man-(1->3)-[alpha-D-Man-6P-]-alpha-D-Man-(1->2)-alpha-D-Man-(1->2)-alpha-D-Man-3-O-(Ser/Thr)-[protein] (rxn59540)
Lipid-3E-hexadecenoate (cpd36672): formula C16H29OR, charge 0; SMILES *C(=O)C/C=C/CCCCCCCCCCCC; synonyms a [glycerolipid]-(3E)-hexadec-3-enoate; a [glycerolipid]-(3E)-hexadecenoate; a [glycerolipid]-(3E)-hexadecenoic acid; a [glycerolipid]-trans-hexdec-3-enoate; a [glycerolipid]-trans-3-hexadecenoic acid; MetaCyc Lipid-3E-hexadecenoate; reaction: O2 + 2 H+ + 2 Reduced-ferredoxins + Palmitoyl-lipid <=> 2 H2O + 2 Oxidized-ferredoxins + Lipid-3E-hexadecenoate (rxn43586)
holo-NifQ (cpd36674): synonyms a NifQ protein with a [Mo-Fe-S] cluster; a holo NifQ protein; MetaCyc holo-NifQ; reaction: ATP + Homocitrate + holo-NifQ + NifEN-L-clutser <=> H2O + ADP + Phosphate + NifEN-M-cluster + apo-NifQ (rxn46311)
Beta-C-phycocyanin-PCB82 (cpd36678): formula C36H42N5O7R2S, charge -1; SMILES *[NH2+][C@@H](CSC(C)C1C(Cc2[nH]c(/C=c3\[nH]c(=CC4=NC(=O)C(CC)=C4C)c(C)c3CCC(=O)[O-])c(CCC(=O)[O-])c2C)=NC(=O)[C@@H]1C)C(*)=O; synonyms a [C-phycocyanin beta-subunit]-Cys82-PCB; a [C-phycocyanin beta-subunit]-Cys82-phycocyanobilin; MetaCyc Beta-C-phycocyanin-PCB82; reaction: Beta-C-phycocyanin-PCB82 <=> L-Cysteine-Desulfurases + (2R,3E)-phycocyanobilin (rxn46240)
Pep-Ile-or-Leu-or-Val-Phe-Gly-His-Asp (cpd36681): formula C27H30N9O9R5, charge 0; SMILES *[NH2+][C@@H](*)C(=O)N[C@@H](*)C(=O)N[C@@H](Cc1ccccc1)C(=O)NCC(=O)N[C@@H](Cc1c[nH]cn1)C(=O)N[C@@H](CC(=O)[O-])C(=O)N[C@@H](*)C(*)=O; synonyms a peptide with an internal Ile/Leu/Val-Phe-Gly-His-Asp motif; MetaCyc Pep-Ile-or-Leu-or-Val-Phe-Gly-His-Asp; reaction: H2O + Pep-Ile-or-Leu-or-Val-Phe-Gly-His-Asp <=> Peptide-with-N-terminal-Aspartate + Pep-Ile-or-Leu-or-Val-Phe-Gly-His (rxn48394)
13-and-16-Sial-Gal-N-glycans (cpd36685): formula C116H187N10O83R2, charge -1; SMILES *[NH2+][C@@H](CC(=O)N[C@@H]1O[C@H](CO)[C@@H](O[C@@H]2O[C@H](CO)[C@@H](O[C@@H]3O[C@H](CO[C@H]4O[C@H](CO[C@H]5O[C@H](CO)[C@@H](O[C@@H]6O[C@H](CO)[C@H](O)[C@H](O)[C@H]6O)[C@H](O)[C@H]5NC(C)=O)[C@@H](O)[C@H](O)[C@@H]4O[C@H]4O[C@H](CO)[C@@H](O[C@@H]5O[C@H](CO)[C@H](O)[C@H](O[C@]6(C(=O)[O-])C[C@H](O)[C@@H](NC(C)=O)[C@H]([C@H](O)[C@H](O)CO)O6)[C@H]5O)[C@H](O)[C@H]4NC(C)=O)[C@@H](O)[C@H](O[C@H]4O[C@H](CO)[C@@H](O[C@H]5O[C@H](CO)[C@@H](O[C@@H]6O[C@H](CO)[C@H](O)[C@H](O)[C@H]6O)[C@H](O)[C@H]5NC(C)=O)[C@H](O)[C@@H]4O[C@@H]4O[C@H](CO)[C@@H](O[C@@H]5O[C@H](CO[C@]6(C(=O)[O-])C[C@H](O)[C@@H](NC(C)=O)[C@H]([C@H](O)[C@H](O)CO)O6)[C@H](O)[C@H](O)[C@H]5O)[C@H](O)[C@H]4NC(C)=O)[C@@H]3O)[C@H](O)[C@H]2NC(C)=O)[C@H](O)[C@H]1NC(C)=O)C(*)=O; synonyms a {alpha-D-Sial-(2->6)-beta-D-Gal-(1->4)-beta-D-GlcNAc-(1->2)-[beta-D-Gal-(1->4)-beta-D-GlcNAc-(1->4)]-alpha-D-Man-(1->3)-[alpha-D-Sial-(2->3)-beta-D-Gal-(1->4)-beta-D-GlcNAc-(1->2)-[beta-D-Gal-(1->4)-beta-D-GlcNAc-(1->6)]-alpha-D-Man-(1->6)]-beta-D-Man-(1->4)-beta-D-GlcNAc-(1->4)-beta-D-GlcNAc}-N-Asn-[protein]; MetaCyc 13-and-16-Sial-Gal-N-glycans; reaction: CMP-N-acetylneuraminate + 13-Sial-Gal-N-glycans <=> CMP + H+ + 13-and-16-Sial-Gal-N-glycans (rxn44101)
DNA-with-5-prime-deoxycytosine (cpd36687): formula C9H12N3O7PR, charge -1; SMILES *OP(=O)([O-])O[C@H]1C[C@H](n2ccc(N)nc2=O)O[C@@H]1CO; synonyms a 5'-deoxycytosine-[DNA]; MetaCyc DNA-with-5-prime-deoxycytosine; reaction: H2O + DNA-Cytosines <=> 3-Phospho-DNA + DNA-with-5-prime-deoxycytosine (rxn43866)
23-dehydro-decanoyl-HmqF-Proteins (cpd36689): formula C10H17ORS, charge 0; SMILES *SC(=O)C/C=C/CCCCCC; synonyms a 2,3-dehydro-decanoyl-HmqF; MetaCyc 23-dehydro-decanoyl-HmqF-Proteins; reaction: FAD + H+ + Decanoyl-ACP <=> FADH2 + 23-dehydro-decanoyl-HmqF-Proteins (rxn46737)
Dipeptidyl-Peptidase-II-Substrates (cpd36690): formula C6H8N3O4R4, charge 1; SMILES *OC(=O)[C@H](*)NC(=O)[C@H](*)NC(=O)[C@H](*)[NH3+]; synonyms a dipeptidyl-peptidase II substrate; MetaCyc Dipeptidyl-Peptidase-II-Substrates; reaction: H2O + Dipeptidyl-Peptidase-II-Substrates <=> H+ + DIPEPTIDES + Peptides-holder (rxn41622)
L-sorbofuranose (cpd36695): formula C6H12O6, charge 0; SMILES OC[C@@H]1OC(O)(CO)[C@@H](O)[C@@H]1O; InChIKey RFSUNEUAIZKAJO-AMVSKUEXSA-N; MetaCyc L-sorbofuranose; reaction: H+ [inside] + PTSH-PHOSPHORYLATED [inside] + L-sorbofuranose [outside] <=> Protein-Histidines [inside] + L-sorbofuranse-1-phosphate [inside] (rxn42000)
Compound-III (cpd36697): formula C3H14FeN5O3R2S, charge 4; SMILES *N[C@@H](C[S][Fe+3]([NH2])([NH2])([NH2])([NH3+])[O]O)C(*)=O; synonyms compound III; MetaCyc Compound-III; reaction: H2O2 + 2 VA* + Compound-III <=> 3 H2O + 2 Veratraldehyde + Compound-I (rxn46438)
Beta-Phycoerythrocyanins-PCB84 (cpd36700): formula C36H42N5O7R2S, charge -1; SMILES *[NH2+][C@@H](CSC(C)C1C(Cc2[nH]c(/C=c3\[nH]c(=CC4=NC(=O)C(CC)=C4C)c(C)c3CCC(=O)[O-])c(CCC(=O)[O-])c2C)=NC(=O)[C@@H]1C)C(*)=O; synonyms a [phycoerythrocyanin beta-subunit]-Cys84-PCB; a [phycoerythrocyanin beta-subunit]-Cys84-phycocyanobilin; MetaCyc Beta-Phycoerythrocyanins-PCB84; reaction: Beta-Phycoerythrocyanins-PCB84 <=> L-Cysteine-Desulfurases + (2R,3E)-phycocyanobilin (rxn41569)
Galactofuranosemannans (cpd36701): formula C78H130O66R2, charge 0; SMILES *OC[C@H]1O[C@@H](O[C@@H]2[C@H](O[C@@H]3[C@H](O[C@H]4[C@H](O)[C@H](O)[C@H](OC[C@H]5O[C@@H](O[C@@H]6[C@H](O[C@@H]7[C@H](O[C@H]8[C@H](O)[C@H](O)[C@H](O*)O[C@@H]8CO)O[C@H](CO)[C@@H](O)[C@@H]7O)O[C@H](CO)[C@@H](O)[C@@H]6O)[C@@H](O[C@@H]6O[C@@H]([C@@H](CO)O[C@@H]7O[C@@H]([C@@H](CO)O[C@@H]8O[C@@H]([C@@H](CO)O[C@@H]9O[C@@H]([C@@H](CO)O[C@@H]%10O[C@@H]([C@H](O)CO)[C@H](O)[C@H]%10O)[C@H](O)[C@H]9O)[C@H](O)[C@H]8O)[C@H](O)[C@H]7O)[C@H](O)[C@H]6O)[C@@H](O)[C@@H]5O)O[C@@H]4CO)O[C@H](CO)[C@@H](O)[C@@H]3O)O[C@H](CO)[C@@H](O)[C@@H]2O)[C@@H](O)[C@@H](O)[C@@H]1O; synonyms a galactomannan (Aspergillus); MetaCyc Galactofuranosemannans; reaction: 5 H2O + Galactofuranosemannans <=> 5 D-galactofuransoe + Aspergilus-galactomannan-core (rxn43240)
D-mannuronates (cpd36702): formula C6H9O7, charge -1; SMILES O=C[C@@H](O)[C@@H](O)[C@H](O)[C@H](O)C(=O)[O-]; InChIKey IAJILQKETJEXLJ-MBMOQRBOSA-M; MetaCyc D-mannuronates; reaction: D-Mannonate + NAD-P-OR-NOP <=> H+ + NADH-P-OR-NOP + D-mannuronates (rxn41540)
Apo-FeS-cluster-proteins (cpd36703): synonyms an apo-iron-sulfur protein; MetaCyc Apo-FeS-cluster-proteins; reaction: Apo-FeS-cluster-proteins + Chap-ATP-Co-chaperone-SP-2Fe2S-Complex <=> Phosphate + 2Fe-2S-proteins + FeS-Cluster-Co-Chaperones + Chap-ADP-apo-SP-Complex (rxn44060)
CPD-19402 (cpd36707): formula C6H3N5O2R, charge -1; SMILES *c1nc2c(=O)[nH]c(N)nc2[n-]c1=O; synonyms a 2-amino-4,7-dihydroxypteridine; MetaCyc CPD-19402; reaction: O2 + Pterin <=> UNKNOWN + CPD-19402 (rxn43151)
L-methionyl-L-cysteinyl-Protein (cpd36708): formula C8H16N2O2RS2, charge 1; SMILES *C(=O)[C@H](CS)NC(=O)[C@@H]([NH3+])CCSC; synonyms an N-terminal-L-methionyl-L-cysteinyl-[protein]; MetaCyc L-methionyl-L-cysteinyl-Protein; reaction: H2O + L-methionyl-L-cysteinyl-Protein <=> L-Methionine + N-terminal-L-cysteine (rxn45905)
35-di-O-methylflavonoids (cpd36710): synonyms a 3',5'-di-O-methylflavonoid; a 3',5'-dimethoxyflavonoid; MetaCyc 35-di-O-methylflavonoids; reaction: S-Adenosyl-L-methionine + 5prime-hydroxy-3priime-methoxyflavonoids <=> S-Adenosyl-homocysteine + 35-di-O-methylflavonoids (rxn40658)
CPD-18234 (cpd36711): formula C55H93O4P, charge -2; SMILES C/C(=C/CC/C(C)=C\CC/C(C)=C\CC/C(C)=C\CCC(C)CCOP(=O)([O-])[O-])CC/C=C(/C)CC/C=C(/C)CC/C=C(/C)CC/C=C(\C)CC/C=C(\C)CCCC(C)C; InChIKey KTGSDHZXAKCYHM-LSTWDCEHSA-L; MetaCyc CPD-18234; reaction: Protein-L-Asparagine + Archaeal-dolichyl-phosphooligosaccharide <=> H+ + Glycoprotein-Asn-oligosaccharides + CPD-18234 (rxn43692)
Adjacent-pyrimidine-dimer-in-DNA (cpd36719): synonyms a dimer of adjacent pyrimidine nucleosides in DNA; MetaCyc Adjacent-pyrimidine-dimer-in-DNA; reaction: hn + Adjacent-pyrimidine-dimer-in-DNA <=> DNA-Adjacent-Pyrimidines (rxn46072)
Cellulose-D-Gluconate (cpd36722): formula C24H40O21R, charge -1; SMILES *[C@H]1[C@H](O)[C@@H](O)[C@H](O[C@H]2[C@H](O)[C@@H](O)[C@H](O[C@H]3[C@H](O)[C@@H](O)[C@H](O[C@@H]([C@H](O)[C@@H](O)C(=O)[O-])[C@H](O)CO)O[C@@H]3CO)O[C@@H]2CO)O[C@@H]1CO; synonyms [(1->4)-beta-D-glucosyl]n-1-(1->4)-D-gluconate; MetaCyc Cellulose-D-Gluconate; reaction: H2O + Cellulose-D-glucono-1-5-lactone <=> H+ + Cellulose-D-Gluconate (rxn41189)
L-alanyl-L-glutamyl-AmbE (cpd36724): formula C22H38N5O12PR2S, charge 0; SMILES *[NH2+][C@@H](COP(=O)([O-])OCC(C)(C)[C@@H](O)C(=O)NCCC(=O)NCCSC(=O)[C@H](C)NC(=O)[C@@H]([NH3+])CCC(=O)[O-])C(*)=O; synonyms L-alanyl-L-glutamyl-[AmbE non-ribosomal peptide synthase]; MetaCyc L-alanyl-L-glutamyl-AmbE; reaction: L-alanyl-AmbE + L-alanyl-L-glutamyl-AmbE <=> H+ + ACP (rxn46255)
CPD-15844 (cpd36725): formula C26H37N7O20P3S, charge -5; SMILES CC(O)(CC(=O)SCCNC(=O)CCNC(=O)[C@H](O)C(C)(C)COP(=O)([O-])OP(=O)([O-])OC[C@H]1O[C@@H](n2cnc3c(N)ncnc32)[C@H](O)[C@@H]1OP(=O)([O-])[O-])C(=O)[O-]; InChIKey XYGOWHUIVNMEIA-NOUMMWROSA-I; synonyms DL-citramalyl-CoA; citramalyl-CoA; MetaCyc CPD-15844; reaction: Succinyl-CoA + Citramalate <=> Succinate + CPD-15844 (rxn40728)